GABARAPL1
Organism: Homo sapiens

Complexes listed under this subunit:
NBR1, GABARAPL1 [PDB; PDB:2l8j]
STBD1, GABARAPL1 [PDB; PDB:8x8a]
GABARAPL1, SAMM50 [PDB; PDB:6yoo]
GABARAPL1 x2, SCOC x2 [PDB; PDB:7aa7]
GABARAPL1 x2, EPG5 x2 [PDB; PDB:7jhx]
BECN1 x2, GABARAPL1 x2 [PDB; PDB:6hoi]
ATG14 x2, GABARAPL1 x2 [PDB; PDB:6hol]
GABARAPL1 x3, ATG4B x3 [PDB, hu.MAP3; PDB:5lxi, PDB:5lxh]
GABARAPL1 x2 [PDB; PDB:2r2q, PDB:7aa9, PDB:5dpt, PDB:9hgc]